uridine(54) in tRNA (cpd41841) in ModelSEED biochemistry

Consumed in:
- NADH + H+ + 5-10-Methylenetetrahydrofolate + uridine(54) in tRNA <=> NAD + Tetrahydrofolate + 5-methyluridine(54) in tRNA (rxn49101)
- S-Adenosyl-L-methionine + uridine(54) in tRNA <=> S-Adenosyl-homocysteine + H+ + 5-methyluridine(54) in tRNA (rxn51587)
- uridine(54) in tRNA <=> pseudouridine(54) in tRNA (rxn54364)
- NADPH + H+ + 5-10-Methylenetetrahydrofolate + uridine(54) in tRNA <=> NADP + Tetrahydrofolate + 5-methyluridine(54) in tRNA (rxn55246)